Organism: Homo sapiens
EC: 2.7.7.19

Function:
DNA polymerase, probably involved in DNA repair. May play a role in sister chromatid cohesion. Does not play a role in replication-dependent histone mRNA degradation.

Enzyme or complex: DNA polymerase sigma (PAPD7, UniProt Q5XG87)